Caption: Biosynthesis of PBDs. (a) Chorismate pathways: chorismate/anthranilate pathway for the biosynthesis of anthranilic acid precursors incorporated into tomaymycin (blue) and limazepine F (red) and here elucidated chorismate/DHHA pathway for the biosynthesis of 3-hydroxyanthranilic acid precursors incorporated into limazepines E and C (red). Biosynthetic steps up to DHHA are shared with the biosynthesis of phenazines (black). Proteins elucidated in this study are underlined; the minor biosynthetic stream is indicated by dashed arrows; (b) kynurenine pathway for the biosynthesis of 3-hydroxyanthranilic acid precursors incorporated into anthramycin, porothramycin and sibiromycin; (c) limazepine APD biosynthetic pathway; (d) proposed assembly of limazepines.
Paper: Novel pathway of 3-hydroxyanthranilic acid formation in limazepine biosynthesis reveals evolutionary relation between phenazines and pyrrolobenzodiazepines. Magdalena Pavlikova, et al. Sci Rep. 2018;8:7810. PMC5958127, F3
Pathway figure: Biosynthesis of PBDs
